pterocarpan synthase
Rhea reaction RHEA:58924

Enzyme classification: EC 4.2.1.139, pterocarpan synthase
Equation: (3R,4R)-3-(6-hydroxy-1,3-benzodioxol-5-yl)-3,4-dihydro-2H-chromene-4,7-diol = (-)-maackiain + H2O
Left side:
- (3R,4R)-3-(6-hydroxy-1,3-benzodioxol-5-yl)-3,4-dihydro-2H-chromene-4,7-diol [(3R,4R)-2'-hydroxy-4',5'-methylenedioxyisoflavan-4,7-diol]: CHEBI:142868; formula C16H14O6, charge 0; SMILES Oc1ccc2c(c1)OC[C@@H](c1cc3c(cc1O)OCO3)[C@H]2O
Right side:
- (-)-maackiain [(−)-maackiain]: CHEBI:99; formula C16H12O5, charge 0; SMILES Oc1ccc2c(c1)OC[C@H]1c3cc4c(cc3O[C@@H]21)OCO4
- H2O [water]: CHEBI:15377; formula H2O, charge 0; SMILES O
Reaction SMILES (left to right): OC1=CC=C2C(=C1)OC[C@@H](C1=C(O)C=C3OCOC3=C1)[C@H]2O>>[H][C@@]12OC3=C(/C=C4\OCO/C4=C/3)[C@]1([H])COC1=C2C=CC(O)=C1.[H]O[H]
Status: approved, chemically balanced.
Cross-references: MetaCyc RXN-13700

Enzymes curated in Swiss-Prot (2 proteins, 2 organisms):
- Glycine max (Soybean) (Glycine hispida): PTS1, Pterocarpan synthase 1 (I1JNN8; physiological direction left-to-right; experimental; PMID:28394400)
- Glycyrrhiza echinata (Licorice): PTS1, Pterocarpan synthase 1 (A0A1V1FH01; physiological direction left-to-right; experimental; PMID:28394400)

Literature: PMID:7805842, PMID:8071365, PMID:28394400
